Ortholog: potassium voltage-gated channel Shal-related subfamily D member 2
KEGG ortholog K04892
Symbol: KCND2, KV4.2

[Pathways]
  Serotonergic synapse (map04726)

[Functional classification]
  KEGG Orthology (KO) > Brite Hierarchies > Protein families: signaling and cellular processes > Ion channels
  Ion channels > Voltage-gated cation channels > Potassium channel, voltage-gated (Kv)

[Genes in model organisms]
  Homo sapiens (human): KCND2
  Mus musculus (house mouse): Kcnd2
  Drosophila melanogaster (fruit fly): Shal
  Caenorhabditis elegans (nematode): shl-1
  Rattus norvegicus (rat): Kcnd2
  Danio rerio (zebrafish): kcnd2

[Cross-references]
  GO: 0005250
  TC: 1.A.1.2.3 1.A.1.2.5 1.A.1.2.21

[References]
  Barghaan J and Bahring R. Dynamic coupling of voltage sensor and gate involved in closed-state inactivation of kv4.2 channels. J Gen Physiol 133:205-24 (2009) doi:10.1085/jgp.200810073
